# LRFN3
Organism: Homo sapiens
Protein name: Leucine-rich repeat and fibronectin type-III domain-containing protein 3

Ligands in cell-cell communication lists:
LRFN3 (Leucine-rich repeat and fibronectin type-III domain-containing protein 3): listed by ConnectomeDB2025, connectomeDB2020; plasma membrane ligand; inferred from the human pair; PMID 18227064